MNXR121408: reaction in the MetaNetX namespace

Reaction: 4-hydroxytetracenomycin A2 + NADP(+) + H2O = H(+) + tetracenomycin A2 + O2 + NADPH
Mass and charge balanced.

The same reaction in each source database:
- MetaCyc RXN-18104: tetracenomycin A2 + dioxygen + NADPH + H+ => 4-hydroxytetracenomycin A2 + H2O + NADP+
- ModelSEED rxn41446: NADPH + O2 + H+ + Tetracenomycin A2 = H2O + NADP + 4-hydroxytetracenomycin A2
